Organism: Homo sapiens

Complexes listed under this subunit:
- USP2, [this subunit] [PDB; PDB:3nhe]
- [this subunit], BAK1 [PDB; PDB:8ivb]
- Ub:E2: UBE2C, [this subunit] [SIGNOR]
- Ub:E2: UBE2A, [this subunit] [SIGNOR]
- Ub:E2: UBE2M, [this subunit] [SIGNOR]
- Ub:E2: UBE2H, [this subunit] [SIGNOR]
- Ub:E2: [this subunit], UBE2B [SIGNOR]
- Ub:E2: [this subunit], UBE2I [SIGNOR]
- Ub:E2: [this subunit], UBE2S [SIGNOR]
- Ub:E2: [this subunit], UBE2U [SIGNOR]
- Ub:E2: [this subunit], UBE2W [SIGNOR]
- Ub:E2: [this subunit], UBE2Z [SIGNOR]
- Ub:E2: [this subunit], UBE2T [SIGNOR]
- Ub:E2: [this subunit], BIRC6 [SIGNOR]
- STAM2, [this subunit] [PDB; PDB:2l0t]
- Ub:E2: UBE2L5, [this subunit] [SIGNOR]
- Ub:E2: UBE2L6, [this subunit] [SIGNOR]
- Ub:E2: UBE2D1, [this subunit] [SIGNOR]
- Ub:E2: UBE2E1, [this subunit] [SIGNOR]
- Ub:E2: UBE2G2, [this subunit] [SIGNOR]
- Ub:E2: UBE2D3, [this subunit] [SIGNOR]
- Ub:E2: UBE2G1, [this subunit] [SIGNOR]
- Ub:E2: UBE2D2, [this subunit] [SIGNOR]
- Ub:E2: [this subunit], UBE2L3 [SIGNOR]
- Ub:E2: [this subunit], UBE2V1 [SIGNOR]
- Ub:E2: [this subunit], UBE2V2 [SIGNOR]
- Ub:E2: [this subunit], UBE2NL [SIGNOR]
- Ub:E2: [this subunit], UBE2R2 [SIGNOR]
- Ub:E2: [this subunit], UBE2Q1 [SIGNOR]
- Ub:E2: [this subunit], UBE2J2 [SIGNOR]
- Ub:E2: [this subunit], UBE2Q2 [SIGNOR]
- Ub:E2: [this subunit], UBE2E3 [SIGNOR]
- Ub:E2: [this subunit], UBE2E2 [SIGNOR]
- Ub:E2: [this subunit], UBE2D4 [SIGNOR]
- Ub:E2: [this subunit], UBE2J1 [SIGNOR]
- Ub:RBR_E3: PRKN, [this subunit] [SIGNOR]
- Ub:RING_E3: CBL, [this subunit] [SIGNOR]
- Ub:RING_E3: PML, [this subunit] [SIGNOR]
- Ub:RING_E3: [this subunit], RLF [SIGNOR]
- Ub:RBR_E3: [this subunit], CUL9 [SIGNOR]
- Ub:RING_E3: [this subunit], UNK [SIGNOR]
- Ub:HECT_E3: WWP2, [this subunit] [SIGNOR]
- Ub:HECT_E3: UBR5, [this subunit] [SIGNOR]
- Ub:HECT_E3: [this subunit], G2E3 [SIGNOR]
- Ub:HECT_E3: [this subunit], ITCH [SIGNOR]
- Ub:HECT_E3: [this subunit], WWP1 [SIGNOR]
- Ub:RING_E3: MDM4, [this subunit] [SIGNOR]
- Ub:RING_E3: MID1, [this subunit] [SIGNOR]
- Ub:RING_E3: PJA2, [this subunit] [SIGNOR]
- Ub:RING_E3: RNF8, [this subunit] [SIGNOR]
- Ub:RING_E3: LTN1, [this subunit] [SIGNOR]
- Ub:RBR_E3: ARIH2, [this subunit] [SIGNOR]
- Ub:RING_E3: RAG1, [this subunit] [SIGNOR]
- Ub:RING_E3: PEX2, [this subunit] [SIGNOR]
- Ub:RING_E3: BMI1, [this subunit] [SIGNOR]
- Ub:RING_E3: TTC3, [this subunit] [SIGNOR]
- Ub:RING_E3: RBX1, [this subunit] [SIGNOR]
- Ub:RING_E3: [this subunit], RNF4 [SIGNOR]
- Ub:RING_E3: [this subunit], XIAP [SIGNOR]
- Ub:RING_E3: [this subunit], MDM2 [SIGNOR]
- Ub:RING_E3: [this subunit], NFX1 [SIGNOR]
- Ub:RING_E3: [this subunit], CBLB [SIGNOR]
- Ub:RING_E3: [this subunit], HLTF [SIGNOR]
- Ub:RING_E3: [this subunit], ZXDC [SIGNOR]
- Ub:RING_E3: [this subunit], OBI1 [SIGNOR]
- Ub:RING_E3: [this subunit], MAEA [SIGNOR]
- Ub:RING_E3: [this subunit], BRAP [SIGNOR]
- Ub:RING_E3: [this subunit], DTX2 [SIGNOR]
- Ub:RING_E3: [this subunit], DTX1 [SIGNOR]
- Ub:RING_E3: [this subunit], MIB1 [SIGNOR]
- Ub:RING_E3: [this subunit], IHO1 [SIGNOR]
- Ub:RING_E3: [this subunit], VPS8 [SIGNOR]
- Ub:RING_E3: [this subunit], LNX2 [SIGNOR]
- Ub:RING_E3: [this subunit], DTX3 [SIGNOR]
- Ub:RING_E3: [this subunit], PJA1 [SIGNOR]
- Ub:RING_E3: [this subunit], COP1 [SIGNOR]
- Ub:RING_E3: [this subunit], LNX1 [SIGNOR]
- Ub:RING_E3: [this subunit], RFFL [SIGNOR]
- Ub:RING_E3: [this subunit], MUL1 [SIGNOR]
- Ub:RING_E3: [this subunit], MIB2 [SIGNOR]
- Ub:RBR_E3: [this subunit], RNF31 [SIGNOR]
- Ub:RING_E3: [this subunit], CHFR [SIGNOR]
- Ub:RING_E3: [this subunit], RNF2 [SIGNOR]
- Ub:RING_E3: [this subunit], RNF5 [SIGNOR]
- Ub:RING_E3: [this subunit], PHF7 [SIGNOR]
- Ub:RBR_E3: [this subunit], RBCK1 [SIGNOR]
- Ub:RING_E3: [this subunit], UNKL [SIGNOR]
- Ub:RING_E3: [this subunit], RLIM [SIGNOR]
- Ub:RING_E3: [this subunit], BFAR [SIGNOR]
- Ub:RING_E3: [this subunit], RNF7 [SIGNOR]
- Ub:RBR_E3: [this subunit], RNF14 [SIGNOR]
- Ub:RING_E3: [this subunit], MID2 [SIGNOR]
- Ub:RING_E3: [this subunit], AMFR [SIGNOR]
- Ub:RING_E3: [this subunit], CBLC [SIGNOR]
- Ub:RING_E3: [this subunit], RNF6 [SIGNOR]
- Ub:RING_E3: [this subunit], DTX4 [SIGNOR]
- Ub:RBR_E3: [this subunit], ARIH1 [SIGNOR]
- Ub:HECT_E3: AREL1, [this subunit] [SIGNOR]
- Ub:HECT_E3: HERC2, [this subunit] [SIGNOR]
- Ub:HECT_E3: NEDD4, [this subunit] [SIGNOR]
- Ub:HECT_E3: [this subunit], UBE3A [SIGNOR]
- Ub:HECT_E3: [this subunit], HERC3 [SIGNOR]
- Ub:HECT_E3: [this subunit], UBE3C [SIGNOR]
- Ub:HECT_E3: [this subunit], HERC1 [SIGNOR]
- Ub:HECT_E3: [this subunit], HERC4 [SIGNOR]
- Ub:HECT_E3: [this subunit], HECW1 [SIGNOR]
- Ub:HECT_E3: [this subunit], UBE3B [SIGNOR]
- Ub:HECT_E3: [this subunit], HUWE1 [SIGNOR]
- Ub:HECT_E3: [this subunit], HERC6 [SIGNOR]
- Ub:HECT_E3: [this subunit], HACE1 [SIGNOR]
- Ub:HECT_E3: [this subunit], HECW2 [SIGNOR]
- Ub:HECT_E3: [this subunit], HERC5 [SIGNOR]
- Ub:RING_E3: MEX3A, [this subunit] [SIGNOR]
- Ub:RING_E3: TRAF5, [this subunit] [SIGNOR]
- Ub:RING_E3: PEX12, [this subunit] [SIGNOR]
- Ub:RING_E3: KMT2D, [this subunit] [SIGNOR]
- Ub:RING_E3: SIAH2, [this subunit] [SIGNOR]
- Ub:RING_E3: MGRN1, [this subunit] [SIGNOR]
- Ub:RING_E3: PEX10, [this subunit] [SIGNOR]
- Ub:RING_E3: RNF40, [this subunit] [SIGNOR]
- Ub:RING_E3: TRIM3, [this subunit] [SIGNOR]
- Ub:RING_E3: RFPL1, [this subunit] [SIGNOR]
- Ub:RING_E3: RFPL2, [this subunit] [SIGNOR]
- Ub:RING_E3: RFPL3, [this subunit] [SIGNOR]
- Ub:RING_E3: UBOX5, [this subunit] [SIGNOR]
- Ub:RING_E3: UBE4B, [this subunit] [SIGNOR]
- Ub:RING_E3: ZFPL1, [this subunit] [SIGNOR]
- Ub:RING_E3: CNOT4, [this subunit] [SIGNOR]
- Ub:RING_E3: PCGF2, [this subunit] [SIGNOR]
- Ub:RING_E3: BRCA1, [this subunit] [SIGNOR]
- Ub:RING_E3: VPS41, [this subunit] [SIGNOR]
- Ub:RING_E3: MNAT1, [this subunit] [SIGNOR]
- Ub:RING_E3: [this subunit], MECOM [SIGNOR]
- Ub:RING_E3: [this subunit], RING1 [SIGNOR]
- Ub:RING_E3: [this subunit], TRAF2 [SIGNOR]
- Ub:RING_E3: [this subunit], MKRN3 [SIGNOR]
- Ub:RING_E3: [this subunit], TRAF3 [SIGNOR]
- Ub:RING_E3: [this subunit], BIRC3 [SIGNOR]
- Ub:RING_E3: [this subunit], BIRC2 [SIGNOR]
- Ub:RING_E3: [this subunit], RAPSN [SIGNOR]
- Ub:RING_E3: [this subunit], UBE4A [SIGNOR]
- Ub:RING_E3: [this subunit], SHPRH [SIGNOR]
- Ub:RING_E3: [this subunit], PCGF3 [SIGNOR]
- Ub:RING_E3: [this subunit], RNFT1 [SIGNOR]
- Ub:RING_E3: [this subunit], DCST1 [SIGNOR]
- Ub:RING_E3: [this subunit], RC3H1 [SIGNOR]
- Ub:RING_E3: [this subunit], MEX3C [SIGNOR]
- Ub:RING_E3: [this subunit], RNF20 [SIGNOR]
- Ub:RING_E3: [this subunit], RNF43 [SIGNOR]
- Ub:RING_E3: [this subunit], PLAG1 [SIGNOR]
- Ub:RING_E3: [this subunit], RFWD3 [SIGNOR]
- Ub:RING_E3: [this subunit], WDR59 [SIGNOR]
- Ub:RING_E3: [this subunit], TRAF7 [SIGNOR]
- Ub:RING_E3: [this subunit], MEX3B [SIGNOR]
- Ub:RING_E3: [this subunit], NFXL1 [SIGNOR]
- Ub:RING_E3: [this subunit], ARK2C [SIGNOR]
- Ub:RING_E3: [this subunit], CBLL1 [SIGNOR]
- Ub:RING_E3: [this subunit], RNF44 [SIGNOR]
- Ub:RING_E3: [this subunit], RBBP6 [SIGNOR]
- Ub:RING_E3: [this subunit], PCGF5 [SIGNOR]
- Ub:RING_E3: [this subunit], SYVN1 [SIGNOR]
- Ub:RING_E3: [this subunit], MEX3D [SIGNOR]
- Ub:RING_E3: [this subunit], DZIP3 [SIGNOR]
- Ub:RING_E3: [this subunit], SIAH1 [SIGNOR]
- Ub:RING_E3: [this subunit], SIAH3 [SIGNOR]
- Ub:RING_E3: [this subunit], RNF10 [SIGNOR]
- Ub:RING_E3: [this subunit], CBLL2 [SIGNOR]
- Ub:RING_E3: [this subunit], ZNRF1 [SIGNOR]
- Ub:RING_E3: [this subunit], KMT2C [SIGNOR]
- Ub:RING_E3: [this subunit], ZNRF2 [SIGNOR]
- Ub:RING_E3: [this subunit], DTX3L [SIGNOR]
- Ub:RING_E3: [this subunit], ZNRF4 [SIGNOR]
- Ub:RING_E3: [this subunit], MYLIP [SIGNOR]
- Ub:RING_E3: [this subunit], RNF34 [SIGNOR]
- Ub:RING_E3: [this subunit], RNF25 [SIGNOR]
- Ub:RING_E3: [this subunit], BIRC7 [SIGNOR]
- Ub:RING_E3: [this subunit], RNFT2 [SIGNOR]
- Ub:RING_E3: [this subunit], BIRC8 [SIGNOR]
- Ub:RING_E3: [this subunit], RCHY1 [SIGNOR]
- Ub:RING_E3: [this subunit], UHRF2 [SIGNOR]
- Ub:RING_E3: [this subunit], UHRF1 [SIGNOR]
- Ub:RING_E3: [this subunit], BARD1 [SIGNOR]
- Ub:RING_E3: [this subunit], PCGF1 [SIGNOR]
- Ub:RING_E3: [this subunit], TRAF4 [SIGNOR]
- Ub:RING_E3: [this subunit], TRAIP [SIGNOR]
- Ub:RING_E3: [this subunit], RNF17 [SIGNOR]
- Ub:RING_E3: [this subunit], RNF26 [SIGNOR]
- Ub:RING_E3: [this subunit], PCGF6 [SIGNOR]
- Ub:RING_E3: [this subunit], TRIM8 [SIGNOR]
- Ub:RING_E3: [this subunit], TRIM9 [SIGNOR]
- Ub:RING_E3: [this subunit], TRIM7 [SIGNOR]
- Ub:RING_E3: [this subunit], TRIM6 [SIGNOR]
- Ub:RING_E3: [this subunit], TRIM5 [SIGNOR]
- Ub:RING_E3: [this subunit], TRIM4 [SIGNOR]
- Ub:RING_E3: [this subunit], TRIM2 [SIGNOR]
- Ub:RING_E3: [this subunit], MKRN2 [SIGNOR]
- Ub:RING_E3: [this subunit], RNF32 [SIGNOR]
- Ub:RING_E3: [this subunit], RNF38 [SIGNOR]
- Ub:RING_E3: [this subunit], VPS11 [SIGNOR]
- Ub:RING_E3: [this subunit], RNF39 [SIGNOR]
- Ub:RING_E3: [this subunit], RNF41 [SIGNOR]
- Ub:RING_E3: [this subunit], RC3H2 [SIGNOR]
- Ub:RING_E3: [this subunit], RAD18 [SIGNOR]
- Ub:RING_E3: [this subunit], FANCL [SIGNOR]
- Ub:RBR_E3: [this subunit], RNF216 [SIGNOR]
- Ub:RING_E3: [this subunit], KCMF1 [SIGNOR]
- Ub:RING_E3: [this subunit], PHRF1 [SIGNOR]
- Ub:RING_E3: [this subunit], VPS18 [SIGNOR]
- Ub:RBR_E3: [this subunit], ANKIB1 [SIGNOR]
- Ub:RING_E3: [this subunit], MKRN1 [SIGNOR]
- Ub:RING_E3: [this subunit], ZNRF3 [SIGNOR]
- Ub:RING_E3: [this subunit], RNF24 [SIGNOR]
- Ub:RING_E3: [this subunit], RNF11 [SIGNOR]
- Ub:RING_E3: [this subunit], TRAF6 [SIGNOR]
- Ub:RBR_E3: [this subunit], RNF19A [SIGNOR]
- PCNA x3, [this subunit] x2 [PDB; PDB:3tbl]
- Ub:HECT_E3: [this subunit], HECTD3 [SIGNOR]
- Ub:HECT_E3: [this subunit], HECTD2 [SIGNOR]
- Ub:HECT_E3: [this subunit], NEDD4L [SIGNOR]
- Ub:HECT_E3: [this subunit], SMURF2 [SIGNOR]
- Ub:HECT_E3: [this subunit], SMURF1 [SIGNOR]
- Ub:HECT_E3: [this subunit], HECTD1 [SIGNOR]
- Ub:HECT_E3: [this subunit], HECTD4 [SIGNOR]
- Ub:RING_E3: RNF222, [this subunit] [SIGNOR]
- Ub:RING_E3: TRIM64, [this subunit] [SIGNOR]
- Ub:RING_E3: TRIM75, [this subunit] [SIGNOR]
- Ub:RING_E3: RFPL4A, [this subunit] [SIGNOR]
- Ub:RING_E3: RNF223, [this subunit] [SIGNOR]
- Ub:RING_E3: TRIM77, [this subunit] [SIGNOR]
- Ub:RING_E3: RNF225, [this subunit] [SIGNOR]
- Ub:RING_E3: RNF103, [this subunit] [SIGNOR]
- Ub:RING_E3: TRIM38, [this subunit] [SIGNOR]
- Ub:RING_E3: TRIM24, [this subunit] [SIGNOR]
- Ub:RING_E3: O34567, [this subunit] [SIGNOR]
- Ub:RING_E3: TRIM13, [this subunit] [SIGNOR]
- Ub:RING_E3: MYCBP2, [this subunit] [SIGNOR]
- Ub:RING_E3: NEURL1, [this subunit] [SIGNOR]
- Ub:RING_E3: TRIM37, [this subunit] [SIGNOR]
- Ub:RING_E3: TRIM49, [this subunit] [SIGNOR]
- Ub:RING_E3: RNF224, [this subunit] [SIGNOR]
- Ub:RING_E3: TRIM27, [this subunit] [SIGNOR]
- Ub:RING_E3: TRIM21, [this subunit] [SIGNOR]
- Ub:RING_E3: TRIM23, [this subunit] [SIGNOR]
- Ub:RBR_E3: RNF144A, [this subunit] [SIGNOR]
- Ub:RING_E3: [this subunit], TRIM26 [SIGNOR]
- Ub:RING_E3: [this subunit], TRIM32 [SIGNOR]
- Ub:RING_E3: [this subunit], MAP3K1 [SIGNOR]
- Ub:RING_E3: [this subunit], MKRN4P [SIGNOR]
- Ub:RING_E3: [this subunit], TRIM25 [SIGNOR]
- Ub:RING_E3: [this subunit], LONRF1 [SIGNOR]
- Ub:RING_E3: [this subunit], LONRF2 [SIGNOR]
- Ub:RING_E3: [this subunit], RNF151 [SIGNOR]
- Ub:RING_E3: [this subunit], TRIM71 [SIGNOR]
- Ub:RING_E3: [this subunit], RNF212 [SIGNOR]
- Ub:RING_E3: [this subunit], TRIM60 [SIGNOR]
- Ub:RING_E3: [this subunit], LONRF3 [SIGNOR]
- Ub:RING_E3: [this subunit], TRIM61 [SIGNOR]
- Ub:RING_E3: [this subunit], RNF187 [SIGNOR]
- Ub:RING_E3: [this subunit], RNF220 [SIGNOR]
- Ub:RING_E3: [this subunit], RNF123 [SIGNOR]
- Ub:RING_E3: [this subunit], RNF213 [SIGNOR]
- Ub:RING_E3: [this subunit], TRIM68 [SIGNOR]
- Ub:RING_E3: [this subunit], TRIM40 [SIGNOR]
- Ub:RING_E3: [this subunit], TRIM65 [SIGNOR]
- Ub:RING_E3: [this subunit], LRSAM1 [SIGNOR]
- Ub:RING_E3: [this subunit], NHLRC1 [SIGNOR]
- Ub:RING_E3: [this subunit], Q6ZMK1 [SIGNOR]
- Ub:RING_E3: [this subunit], PDZRN4 [SIGNOR]
- Ub:RING_E3: [this subunit], TRIM72 [SIGNOR]
- Ub:RING_E3: [this subunit], RNF19B [SIGNOR]
- Ub:RING_E3: [this subunit], RNF111 [SIGNOR]
- Ub:RING_E3: [this subunit], RNF207 [SIGNOR]
- Ub:RING_E3: [this subunit], TRIM67 [SIGNOR]
- Ub:RING_E3: [this subunit], RFPL4B [SIGNOR]
- Ub:RBR_E3: [this subunit], RNF144B [SIGNOR]
- Ub:RING_E3: [this subunit], TRIM46 [SIGNOR]
- Ub:RING_E3: [this subunit], SH3RF1 [SIGNOR]
- Ub:RING_E3: [this subunit], RNF180 [SIGNOR]
- Ub:RING_E3: [this subunit], ZNF598 [SIGNOR]
- Ub:RING_E3: [this subunit], TRIM74 [SIGNOR]
- Ub:RING_E3: [this subunit], TRIM73 [SIGNOR]
- Ub:RING_E3: [this subunit], TRIM69 [SIGNOR]
- Ub:RING_E3: [this subunit], RNF130 [SIGNOR]
- Ub:RING_E3: [this subunit], TRIM50 [SIGNOR]
- Ub:RING_E3: [this subunit], RNF135 [SIGNOR]
- Ub:RING_E3: [this subunit], TRIM59 [SIGNOR]
- Ub:RING_E3: [this subunit], TRIM48 [SIGNOR]
- Ub:RING_E3: [this subunit], TRIM42 [SIGNOR]
- Ub:RING_E3: [this subunit], TRIM22 [SIGNOR]
- Ub:RING_E3: [this subunit], RNF175 [SIGNOR]
- Ub:RING_E3: [this subunit], RNF182 [SIGNOR]
- Ub:RING_E3: [this subunit], RNF148 [SIGNOR]
- Ub:RING_E3: [this subunit], RNF152 [SIGNOR]
- Ub:RING_E3: [this subunit], TRIML1 [SIGNOR]
- Ub:RING_E3: [this subunit], WDSUB1 [SIGNOR]
- Ub:RING_E3: [this subunit], ZNF511 [SIGNOR]
- Ub:RING_E3: [this subunit], RNF149 [SIGNOR]
- Ub:RING_E3: [this subunit], RNF169 [SIGNOR]
- Ub:RING_E3: [this subunit], RNF214 [SIGNOR]
- Ub:RING_E3: [this subunit], ZSWIM2 [SIGNOR]
- Ub:RING_E3: [this subunit], TRIM58 [SIGNOR]
- Ub:RING_E3: [this subunit], RNF217 [SIGNOR]
- Ub:RING_E3: [this subunit], RNF128 [SIGNOR]
- Ub:RING_E3: [this subunit], SH3RF2 [SIGNOR]
- Ub:RING_E3: [this subunit], SH3RF3 [SIGNOR]
- Ub:RING_E3: [this subunit], RNF139 [SIGNOR]
- Ub:RING_E3: [this subunit], NSMCE1 [SIGNOR]
- Ub:RING_E3: [this subunit], TRIM41 [SIGNOR]
- Ub:RING_E3: [this subunit], RNF138 [SIGNOR]
- Ub:RING_E3: [this subunit], RNF141 [SIGNOR]
- Ub:RING_E3: [this subunit], RNF133 [SIGNOR]
- Ub:RING_E3: [this subunit], TRIM63 [SIGNOR]
- Ub:RING_E3: [this subunit], RNF166 [SIGNOR]
- Ub:RING_E3: [this subunit], TRIM52 [SIGNOR]
- Ub:RING_E3: [this subunit], TRIM43 [SIGNOR]
- Ub:RING_E3: [this subunit], RNF183 [SIGNOR]
- Ub:RING_E3: [this subunit], RSPRY1 [SIGNOR]
- Ub:RING_E3: [this subunit], NEURL3 [SIGNOR]
- Ub:RING_E3: [this subunit], RNF125 [SIGNOR]
- Ub:RING_E3: [this subunit], TRIM11 [SIGNOR]
- Ub:RING_E3: [this subunit], RMND5B [SIGNOR]
- Ub:RING_E3: [this subunit], RNF185 [SIGNOR]
- Ub:RING_E3: [this subunit], RNF170 [SIGNOR]
- Ub:RING_E3: [this subunit], ZNF521 [SIGNOR]
- Ub:RING_E3: [this subunit], TRIM47 [SIGNOR]
- Ub:RING_E3: [this subunit], RNF145 [SIGNOR]
- Ub:RING_E3: [this subunit], RNF157 [SIGNOR]
- Ub:RING_E3: [this subunit], SCAF11 [SIGNOR]
- Ub:RING_E3: [this subunit], CGRRF1 [SIGNOR]
- Ub:RING_E3: [this subunit], TRIM56 [SIGNOR]
- Ub:RING_E3: [this subunit], TRIM51 [SIGNOR]
- Ub:RING_E3: [this subunit], RNF126 [SIGNOR]
- Ub:RING_E3: [this subunit], TRIM62 [SIGNOR]
- Ub:RING_E3: [this subunit], TRIM34 [SIGNOR]
- Ub:RING_E3: [this subunit], ZNF341 [SIGNOR]
- Ub:RING_E3: [this subunit], TRIM54 [SIGNOR]
- Ub:RING_E3: [this subunit], TRIM55 [SIGNOR]
- Ub:RING_E3: [this subunit], TRIM31 [SIGNOR]
- Ub:RING_E3: [this subunit], TRIM15 [SIGNOR]
- Ub:RING_E3: [this subunit], RNF208 [SIGNOR]
- Ub:RING_E3: [this subunit], RNF167 [SIGNOR]
- Ub:RING_E3: [this subunit], RMND5A [SIGNOR]
- Ub:RING_E3: [this subunit], TRIM45 [SIGNOR]
- Ub:RING_E3: [this subunit], RNF121 [SIGNOR]
- Ub:RING_E3: [this subunit], RNF122 [SIGNOR]
- Ub:RING_E3: [this subunit], Q9HC17 [SIGNOR]
- Ub:RING_E3: [this subunit], TRIM39 [SIGNOR]
- Ub:RING_E3: [this subunit], TRIM36 [SIGNOR]
- Ub:RING_E3: [this subunit], TOPORS [SIGNOR]
- Ub:RING_E3: [this subunit], RNF146 [SIGNOR]
- Ub:RING_E3: [this subunit], RNF186 [SIGNOR]
- Ub:RING_E3: [this subunit], RNF181 [SIGNOR]
- Ub:RING_E3: [this subunit], TRIM10 [SIGNOR]
- Ub:RING_E3: [this subunit], RNF150 [SIGNOR]
- Ub:RING_E3: [this subunit], RNF112 [SIGNOR]
- Ub:RING_E3: [this subunit], PLAGL1 [SIGNOR]
- Ub:RING_E3: [this subunit], TRIM33 [SIGNOR]
- Ub:RING_E3: [this subunit], TRIM35 [SIGNOR]
- Ub:RING_E3: [this subunit], PDZRN3 [SIGNOR]
- Ub:RING_E3: [this subunit], ZBTB12 [SIGNOR]
- Ub:RING_E3: [this subunit], RNF115 [SIGNOR]
- Ub:RING_E3: [this subunit], RNF114 [SIGNOR]
- Ub:RING_E3: [this subunit], TRIM17 [SIGNOR]
- Ub:RING_E3: [this subunit], RNF215 [SIGNOR]
- Ub:RING_E3: TMEM129, [this subunit] [SIGNOR]
- Ub:RING_E3: TRIM43B, [this subunit] [SIGNOR]
- Ub:RING_E3: TRIM49B, [this subunit] [SIGNOR]
- Ub:RING_E3: TRIM64B, [this subunit] [SIGNOR]
- Ub:RING_E3: TRIM64C, [this subunit] [SIGNOR]
- Ub:RING_E3: NEURL1B, [this subunit] [SIGNOR]
- Ub:RING_E3: RNF212B, [this subunit] [SIGNOR]
- Ub:RING_E3: RNF113A, [this subunit] [SIGNOR]
- Ub:RING_E3: MARCHF6, [this subunit] [SIGNOR]
- Ub:RING_E3: TRIM49C, [this subunit] [SIGNOR]
- Ub:RING_E3: [this subunit], MARCHF8 [SIGNOR]
- Ub:RING_E3: [this subunit], IRF2BP2 [SIGNOR]
- Ub:RING_E3: [this subunit], MARCHF3 [SIGNOR]
- Ub:RING_E3: [this subunit], MARCHF9 [SIGNOR]
- Ub:RING_E3: [this subunit], IRF2BP1 [SIGNOR]
- Ub:RING_E3: [this subunit], RNF113B [SIGNOR]
- Ub:RING_E3: [this subunit], MARCHF1 [SIGNOR]
- Ub:RING_E3: [this subunit], IRF2BPL [SIGNOR]
- Ub:RING_E3: [this subunit], MARCHF7 [SIGNOR]
- Ub:RING_E3: [this subunit], MARCHF5 [SIGNOR]
- Ub:RING_E3: [this subunit], ANAPC11 [SIGNOR]
- Ub:RING_E3: [this subunit], MARCHF2 [SIGNOR]
- Ub:RING_E3: [this subunit], MARCHF4 [SIGNOR]
- Ub:RING_E3: MARCHF11, [this subunit] [SIGNOR]
- Ub:RING_E3: TRIM49D1, [this subunit] [SIGNOR]
- Ub:RING_E3: RFPL4AL1, [this subunit] [SIGNOR]
- Ub:RING_E3: [this subunit], MARCHF10 [SIGNOR]
- Ub:RING_E3: [this subunit], CCNB1IP1 [SIGNOR]
- Ub:E2: UBE2K, [this subunit] [PDB, SIGNOR; PDB:3k9p]
- Ub:E2: UBE2N, [this subunit] [PDB, SIGNOR; PDB:9uv6]
- Ub:E1 (UBA6 substrate): UBA6, [this subunit] [SIGNOR]
- UBE2D2 x2, [this subunit] x2, MDM2 x2 [PDB; PDB:6sqo]
- Ubiquitinated-Viral_Protein: S, [this subunit] [SIGNOR]
- Ubiquitinated-Viral_Protein: S, [this subunit] [SIGNOR]
- Ubiquitinated-Viral_Protein: N, [this subunit] [SIGNOR]
- Ubiquitinated-Viral_Protein: 6, [this subunit] [SIGNOR]
- Ubiquitinated-Viral_Protein: gL, [this subunit] [SIGNOR]
- Ubiquitinated-Viral_Protein: gH, [this subunit] [SIGNOR]
- Ubiquitinated-Viral_Protein: 3b, [this subunit] [SIGNOR]
- Ubiquitinated-Viral_Protein: [this subunit], 8a [SIGNOR]
- Ubiquitinated-Viral_Protein: [this subunit], 8b [SIGNOR]
- [this subunit], POLI [PDB; PDB:2ktf, PDB:2khw, PDB:2l0f]
- Ubiquitinated-Viral_Protein: LF2, [this subunit] [SIGNOR]
- Ubiquitinated-Viral_Protein: BRLF1, [this subunit] [SIGNOR]
- Ubiquitinated-Viral_Protein: BPLF1, [this subunit] [SIGNOR]
- Ubiquitinated-Viral_Protein: BLLF1, [this subunit] [SIGNOR]
- Ubiquitinated-Viral_Protein: BZLF2, [this subunit] [SIGNOR]
- Ubiquitinated-Viral_Protein: BZLF1, [this subunit] [SIGNOR]
- Ubiquitinated-Viral_Protein: EBNA1, [this subunit] [SIGNOR]
- Ubiquitinated-Viral_Protein: BGLF5, [this subunit] [SIGNOR]
- Ubiquitinated-Viral_Protein: BGLF4, [this subunit] [SIGNOR]
- Ub:HECT_E3: [this subunit] x2, TRIP12 [PDB, SIGNOR; PDB:9ken]
- Ub:RING_E3: [this subunit] x8, RNF168 x4 [PDB, SIGNOR; PDB:5ydk]
- [this subunit] x2 [PDB; PDB:7ooj, PDB:3ns8, PDB:3nob, PDB:3n30, PDB:2xk5]
- Ub:E1 (UBA1 substrate): UBA1 x2, [this subunit] x2 [PDB, SIGNOR; PDB:6dc6]
- RPS17, RPS3, RPS12, RPS19, RPS5, RPS10, RPS20, RPS16, RPS18, RPS29, RPS15, RPS25, RPS28, [this subunit], RACK1 [PDB; PDB:6zol]
- RPS3, RPS12, RPS19, RPS5, RPS10, RPS20, RPS16, RPS18, RPS29, RPS15, RPS25, RPS28, [this subunit], RACK1, SERBP1 [PDB; PDB:9azm]
- EIF3D, EIF3G, RPS17, RPS3, RPS12, RPS19, RPS5, RPS10, RPS20, RPS16, RPS18, RPS29, RPS15, RPS25, RPS28, [this subunit], RACK1 [PDB; PDB:6ybs]
- BUD23, RPS17, RPS12, RPS19, RPS27, RPS9, RPS5, RPS3A, RPS7, RPS8, RPS15A, RPS16, RPS14, RPS23, RPS18, RPS13, RPS11, RPS4X, RPS6, RPS15, RPS24, RPS25, RPS28, FAU, [this subunit], BYSL, TSR1, RRP12, LTV1, PNO1, SLX9, TRMT112 [PDB; PDB:7wtu]
- RPS17, RPSA, RPS2, RPS4Y1, RPS3, RPS12, RPS19, RPS27, RPS9, RPS5, RPS10, RPS20, RPS3A, RPS7, RPS8, RPS15A, RPS16, RPS14, RPS23, RPS18, RPS29, RPS13, RPS11, RPS6, RPS15, RPS24, RPS25, RPS26, RPS28, FAU, [this subunit], RPS21, RACK1 [PDB; PDB:5flx]
- BUD23, RPS17, RPS12, RPS19, RPS27, RPS9, RPS5, CSNK1A1, RPS3A, RPS7, RPS8, RPS15A, RPS16, RPS14, RPS23, RPS18, RPS13, RPS11, RPS4X, RPS6, RPS15, RPS24, RPS25, RPS28, FAU, [this subunit], BYSL, TSR1, RRP12, LTV1, PNO1, SLX9, TRMT112 [PDB; PDB:7wtt]
- RPS17, RPSA, RPS2, RPS12, RPS19, RPS27, RPS9, RPS5, RPS3A, RPS7, RPS8, RPS15A, RPS16, RPS14, RPS23, RPS18, RPS13, RPS11, RPS4X, RPS6, RPS15, RPS24, RPS25, RPS28, FAU, [this subunit], RPS21, RACK1, BYSL, TSR1, LTV1, RIOK2, PNO1, NOB1 [PDB; PDB:6g18]
- RPS17, RPSA, RPS2, RPS12, RPS19, RPS27, RPS9, RPS5, RPS3A, RPS7, RPS8, RPS15A, RPS16, RPS14, RPS23, RPS18, RPS13, RPS11, RPS4X, RPS6, RPS15, RPS24, RPS25, RPS28, FAU, [this subunit], RPS21, BYSL, TSR1, RRP12, LTV1, RIOK2, PNO1, NOB1 [PDB; PDB:7wu0]
- RPS17, RPSA, RPS2, RPS3, RPS12, RPS19, RPS27, RPS9, RPS5, RPS10, RPS20, RPS3A, RPS7, RPS8, RPS15A, RPS16, RPS14, RPS23, RPS18, RPS29, RPS13, RPS11, RPS4X, RPS6, RPS15, RPS24, RPS25, RPS28, FAU, [this subunit], RPS21, RACK1, PNO1, NOB1 [PDB; PDB:6zuo]

Subunit: RPS27A (part 1 of 2)